Type: natural product

Targets:
1. AQP9 [AQP9] (inhibitor, non-selective; human)
2. ClC-3 [CLCN3] (channel blocker, non-selective; pIC50 4.5; human)
3. TAS2R14 [TAS2R14] (agonist; pEC50 4.5; human; PMID 24117141)
4. TAS2R39 [TAS2R39] (agonist; pEC50 4.4; human; PMID 24117141)
5. Sodium-dependent vitamin C transporter 1 [SLC23A1] (inhibitor, inhibition, non-selective; pKi 4.2; human; PMID 10331392)
6. solute carrier family 60 member 2 [Slc60a2b] (inhibitor, inhibition; rat; PMID 12590146)

Ligand: phloretin